L-arabinose degradation I

5 reactions in ModelSEED biochemistry, ordered through shared intermediates.

1. L-Arabinose aldose-ketose-isomerase (rxn01292): L-Arabinose <=> L-Ribulose. EC 5.3.1.4; dG'0 1.1 +/- 0.1 kcal/mol (openTECR)
2. ATP:L-ribulose 5-phosphotransferase (rxn01763): ATP + L-Ribulose <=> ADP + H+ + L-ribulose-5-phosphate. EC 2.7.1.16; dG'0 -2.2 +/- 0.6 kcal/mol (eQuilibrator)
3. L-ribulose-5-phosphate 4-epimerase (rxn04082): L-ribulose-5-phosphate <=> D-Xylulose5-phosphate. EC 5.1.3.4; dG'0 -0.1 +/- 0.1 kcal/mol (openTECR)
4. L-Arabinose aldose-ketose-isomerase (rxn15245): alpha-L-Arabinose <=> L-Ribulose. EC 5.3.1.4; dG'0 0.5 +/- 0.1 kcal/mol (openTECR)
5. L-arabinose isomerase (rxn19175): L-ARABINOSE <=> L-Ribulose. EC 5.3.1.4; dG'0 -1.1 +/- 0.3 kcal/mol (eQuilibrator)

Classes: L-arabinose Degradation; Sugar Alcohol Degradation; Sugar Degradation; Sugar Derivative Degradation; Carbohydrate Degradation; Secondary Metabolite Degradation; Degradation/Utilization/Assimilation

Contained in: superpathway of pentose and pentitol degradation